Adenylate kinase (ADK1, SCRG_00298, UniProt B3LG61); also called ATP-AMP transphosphorylase, ATP:AMP phosphotransferase, Adenylate kinase cytosolic and mitochondrial, Adenylate monophosphate kinase

Organism: Saccharomyces cerevisiae S288C
EC: 2.7.4.3

Reactions:
Adenosine monophosphate => Adenosine triphosphate + ADP

Pathways:
purine nucleotides de novo biosynthesis (PW002478)

Metabolites:
Adenosine monophosphate; Adenosine triphosphate; ADP

Gene Ontology:
Function: ATP binding; cytosol; mitochondrial intermembrane space; adenylate kinase activity; ADP biosynthetic process; AMP metabolic process; ATP metabolic process